Regulator: AR (androgen receptor) (part 1 of 3)
Species: Homo sapiens
Database: CollecTRI2
Regulator class: DNA-binding transcription factor
Content: signed links from curated resources and from text mining of abstracts (ExTRI2); counts in brackets are statements of an increase or a decrease

Activated targets (489):
- SOCS2-AS1 (SOCS2 antisense RNA 1): ExTRI2; PMID 33777211
- TNFSF10: ExTRI2; PMID 31184711, 27342777
- CDKN1A: ExTRI2, HTRI, TRRUST, SIGNOR, GEREDB, NTNU Curated, DoRothEA_A (27 up, 15 down); PMID 10076995, 20610535, 16281084, 11606392, 10809237, 10606230, 23159636, 15982869 and 28 more
- MYBPC1: ExTRI2; PMID 34264286
- STON1: ExTRI2; PMID 34248847
- DAB2IP: ExTRI2; PMID 36051661, 24005834
- CNR1 (cannabinoid receptor 1): ExTRI2 (2 up, 0 down); PMID 24055403, 30776574
- HSP90B1: ExTRI2; PMID 23618905
- FGFBP1: ExTRI2; PMID 12430142
- GSTP1: ExTRI2, TFactS, GEREDB (3 up, 0 down); PMID 12023900
- PTGS2: ExTRI2, TRRUST, DoRothEA_A (4 up, 2 down); PMID 18386814, 20103743, 23715826, 16044418, 32755990, 23415714, 22542504
- CALR: ExTRI2, TFactS (2 up, 0 down); PMID 11817565, 25451715
- GUCY1A1: ExTRI2, NTNU Curated; PMID 16020662, 23724033
- PARK7: ExTRI2; PMID 26453619
- CDK20: ExTRI2, TRRUST (6 up, 0 down); PMID 21747169, 31413736, 24440987, 25500144, 30523261
- INPP4B: ExTRI2, NTNU Curated (4 up, 0 down); PMID 21224358, 28416760, 21487159
- AKT1: ExTRI2, TRRUST, DoRothEA_A (11 up, 8 down); PMID 11278645, 20589722, 15177002, 25724186, 16044418, 21359179, 17387273, 14668339 and 12 more
- DDIT3: ExTRI2 (2 up, 0 down); PMID 30423122, 6550975
- SLC22A6: ExTRI2; PMID 22530049
- THBS1: ExTRI2; PMID 17487836
- FOS: ExTRI2, TFactS, GEREDB (3 up, 0 down); PMID 14614224, 8798722, 15466214, 26342199
- IDH1: ExTRI2 (3 up, 0 down); PMID 37086156, 31068457
- HOXB8: ExTRI2 (2 up, 0 down); PMID 31978895
- ADCYAP1: ExTRI2 (2 up, 0 down); PMID 23798575
- GRIN1: ExTRI2; PMID 26849367
- LHCGR: ExTRI2; PMID 3100274
- TMPRSS2: ExTRI2, TRRUST, SIGNOR, DoRothEA_A (35 up, 3 down); PMID 20308527, 21761340, 23192983, 24505269, 20610535, 29285272, 33195208, 18787043 and 70 more
- SYP: ExTRI2; PMID 37305050
- IQANK1: ExTRI2; PMID 33614501
- ABCG2: ExTRI2 (5 up, 0 down); PMID 30986993, 23599788, 26318424, 35639349
- FSTL1: ExTRI2 (3 up, 0 down); PMID 27976415
- IL2: ExTRI2; PMID 24985976
- FSHR: ExTRI2 (2 up, 0 down); PMID 27222597, 33662476, 37152943, 34248847
- PGD: ExTRI2; PMID 34382934
- PCAT18: ExTRI2; PMID 24519926
- KLKP1: ExTRI2, GEREDB (3 up, 0 down); PMID 18196551, 22597536
- MIR203A: ExTRI2; PMID 27028864
- DCTN1: ExTRI2 (2 up, 0 down); PMID 17122035, 22312314
- KRT33A: ExTRI2; PMID 24994782
- CBR3-AS1: ExTRI2; PMID 22264502
- EWSR1 (EWS RNA binding protein 1): ExTRI2; PMID 34409300
- MME (membrane metalloendopeptidase): ExTRI2, NTNU Curated (2 up, 0 down); PMID 11162897, 16949732, 18346198
- FSHB: ExTRI2 (4 up, 3 down); PMID 25157703, 17405825, 2503662, 3100274, 14701939, 17008264
- UXT: ExTRI2; PMID 33534004, 14711828
- RHOA: ExTRI2; PMID 23365759
- SHANK2: ExTRI2; PMID 30319350
- SLC3A2: ExTRI2; PMID 36344047, 24052624, 33096335
- LAMA4: ExTRI2; PMID 31958762
- SDK1: ExTRI2; PMID 23576568
- CRKL: ExTRI2; PMID 20688158
- AURKA: ExTRI2 (2 up, 0 down); PMID 29269934, 31871591
- FOXA1: ExTRI2, TRRUST, TFactS, DoRothEA_A (2 up, 0 down); PMID 12750453, 23389815, 31558435, 31698248, 22649425, 26260807, 18516291, 30478421
- SMURF1 (SMAD specific E3 ubiquitin protein ligase 1): ExTRI2 (2 up, 0 down); PMID 25631036
- PSCA: ExTRI2, NTNU Curated (3 up, 0 down); PMID 23330817, 23397433, 12351697
- USP18: ExTRI2; PMID 36634207
- GNMT: ExTRI2, TRRUST (5 up, 0 down); PMID 23997240, 23883094, 27526323, 28412251, 26339363
- PAQR8: ExTRI2; PMID 34572596
- ST6GALNAC1: ExTRI2 (2 up, 0 down); PMID 26452038, 29126837
- ERN1: ExTRI2 (3 up, 0 down); PMID 31804970, 34295814, 25864123
- G6PD: ExTRI2 (2 up, 0 down); PMID 24861463
- LRP2: ExTRI2; PMID 32247620, 34070066
- COL1A1: ExTRI2; PMID 36951580
- ARG1 (arginase 1): ExTRI2, TRRUST, SIGNOR (4 up, 0 down); PMID 20711410
- CSAD: ExTRI2; PMID 36749568
- RUNX1: ExTRI2; PMID 36766786
- IBSP: ExTRI2, GEREDB (4 up, 0 down); PMID 17372929
- UBE2C: ExTRI2, SIGNOR (7 up, 0 down); PMID 19632176, 21593191, 21889355, 26712685, 28415632, 22710436, 25908644
- PHLPP1: ExTRI2 (2 up, 0 down); PMID 21575859, 27688096
- TACSTD2: ExTRI2; PMID 38196594
- FOSL1: ExTRI2; PMID 20817090
- CA3: TFactS; PMID 6411140, 11817565
- ITGB3 (integrin subunit beta 3): ExTRI2; PMID 24397471
- PSMC3IP: GEREDB; PMID 19325002
- HLA-G: ExTRI2 (2 up, 0 down); PMID 27720946, 18562138, 16373395
- NR5A2: ExTRI2 (3 up, 0 down); PMID 21273442, 23689136
- GUSB: ExTRI2 (2 up, 0 down); PMID 6689271, 31863
- SENP1 (SUMO specific peptidase 1): ExTRI2 (2 up, 0 down); PMID 17932034
- GAS6: ExTRI2, GOA, GEREDB (4 up, 0 down); PMID 20048160
- ADA: ExTRI2 (2 up, 0 down); PMID 30267975
- DYNC1H1: ExTRI2; PMID 24956378
- ITGB2: ExTRI2; PMID 24688120
- PCAT1 (prostate cancer associated transcript 1): ExTRI2; PMID 36527350, 27526323, 37643783
- HAGH (hydroxyacylglutathione hydrolase): ExTRI2; PMID 28470764
- GADD45G: ExTRI2; PMID 15062559
- GHRH: ExTRI2, GEREDB (2 up, 0 down); PMID 11489089, 2117526, 33158965, 1976220
- TRPV3: TFactS; PMID 17553165
- PRKDC: ExTRI2; PMID 24027197, 31635359
- DHX15: TFactS, DoRothEA_A (2 up, 0 down); PMID 11867260, 20610535
- NOS2: ExTRI2; PMID 20463352
- PTGER4: ExTRI2; PMID 20145136
- LCP1: ExTRI2 (3 up, 0 down); PMID 10668786
- ATAD2: ExTRI2, TRRUST, NTNU Curated; PMID 22771493, 30009471
- SCN9A (sodium voltage-gated channel alpha subunit 9): ExTRI2, SIGNOR (3 up, 0 down); PMID 24493753, 20228055
- MCL1: ExTRI2 (3 up, 0 down); PMID 25032861, 26342051, 26052614
- SLC22A3: ExTRI2; PMID 36254631
- NR6A1: ExTRI2; PMID 26484580
- HK2: ExTRI2, DoRothEA_A (6 up, 0 down); PMID 24931201, 20610535, 32274668, 23903407, 29691406, 12539223, 12917209, 20148354 and 9 more
- LIN28A (lin-28 RNA binding posttranscriptional regulator A): ExTRI2; PMID 26944953
- CAV2: ExTRI2; PMID 14576147
- MIR95: ExTRI2; PMID 33282861
- VCAN: ExTRI2, GEREDB (4 up, 0 down); PMID 17728259
- G3BP2: ExTRI2; PMID 28692047
- KITLG: ExTRI2 (2 up, 0 down); PMID 24186138, 28324045, 22761936
- HSD3B2 (hydroxy-delta-5-steroid dehydrogenase, 3 beta- and steroid delta-isomerase 2): ExTRI2; PMID 29803408
- ICAM1: ExTRI2; PMID 25961193
- ELK4: ExTRI2, TRRUST, GEREDB, NTNU Curated (4 up, 0 down); PMID 18469865, 31794091
- SULT1E1: ExTRI2, GEREDB (4 up, 0 down); PMID 10067824, 12130580
- FER: ExTRI2; PMID 23906537
- NPEPPS: ExTRI2, DoRothEA_A (25 up, 3 down); PMID 24931201, 20610535, 21712449, 29462692, 18218096, 11994312, 33077484, 23790802 and 59 more
- BNIP3: ExTRI2 (5 up, 0 down); PMID 32565538, 25140630
- PC: TRRUST; PMID 18497079
- CDC6: ExTRI2, TRRUST, TFactS, DoRothEA_A (7 up, 0 down); PMID 24583551, 18541154, 20610535, 15887248, 19520769, 28228262, 34265399, 23417242
- MAZ: ExTRI2; PMID 23609189
- CLU: ExTRI2, GEREDB (5 up, 3 down); PMID 17148459, 23786771, 26106075, 23476140, 17325745
- TBC1D4: ExTRI2; PMID 29431615
- FOLR1: ExTRI2, NTNU Curated (2 up, 0 down); PMID 20817090
- PGAP2: ExTRI2; PMID 33446905
- VEGFA: ExTRI2, TRRUST, GEREDB, NTNU Curated, DoRothEA_A (23 up, 3 down); PMID 16007189, 23369005, 15003169, 18612129, 18768969, 25071315, 31059067, 33157157 and 18 more
- PARPBP: ExTRI2; PMID 21153095
- SARAF: ExTRI2; PMID 31299143
- IGFBP5: ExTRI2, TFactS; PMID 10218991
- MMP7: NTNU Curated; PMID 20939893
- ANKRD2: ExTRI2; PMID 23811403
- ADAR: ExTRI2; PMID 29144509
- UGT2B15: ExTRI2, TRRUST, NTNU Curated, DoRothEA_A (7 up, 1 down); PMID 18302198, 38136265, 27307252, 33258507, 24861263
- UGT1A3: TFactS; PMID 18677463
- APP: ExTRI2; PMID 18346198
- NCAPD3: ExTRI2 (2 up, 0 down); PMID 34591337
- UGT1A1: ExTRI2, TFactS; PMID 17297473, 8770908, 27496708
- ATF2: ExTRI2 (2 up, 0 down); PMID 30521479
- PDZK1IP1: ExTRI2; PMID 8977630
- ALPP: ExTRI2 (2 up, 0 down); PMID 2521824, 17262801
- HSPB2: ExTRI2 (3 up, 0 down); PMID 29934310, 23476140
- SMS: TFactS, DoRothEA_A (2 up, 0 down); PMID 15048993, 20610535
- CCN2: ExTRI2, GEREDB (2 up, 0 down); PMID 20337887, 34743733
- CHKA: ExTRI2; PMID 35740569, 26657335
- PAK6: ExTRI2 (3 up, 0 down); PMID 24130878
- TJP1: ExTRI2, TRRUST, GEREDB (4 up, 0 down); PMID 18535113, 23759306, 28495656
- SMARCC1: ExTRI2 (2 up, 0 down); PMID 15923603
- ODC1: ExTRI2 (8 up, 1 down); PMID 21505150, 21413019, 17371283, 9570735, 15378650, 3396328, 20830510, 14713779 and 3 more
- MYLIP: ExTRI2; PMID 22505583
- PSAP: ExTRI2, TFactS (3 up, 1 down); PMID 17171640, 18481277, 26341737, 23451058, 15466214
- SLC22A2 (solute carrier family 22 member 2): ExTRI2, TFactS; PMID 16550473
- ITGB5: ExTRI2; PMID 23365759
- UBE2B: ExTRI2, NTNU Curated; PMID 23863405, 4708485
- ITGB1: ExTRI2; PMID 24944078
- PPP1R1A: ExTRI2; PMID 10822172
- MBOAT1: ExTRI2; PMID 37267948
- CXCL12: ExTRI2 (2 up, 0 down); PMID 29131020, 23925662
- KIF15: ExTRI2; PMID 33277366, 31454442
- SCNN1A (sodium channel epithelial 1 subunit alpha): ExTRI2, TFactS, DoRothEA_A; PMID 16172422, 17721441, 20610535
- CLEC2D (C-type lectin domain family 2 member D): ExTRI2 (2 up, 0 down); PMID 32449811
- ACSL3: ExTRI2 (3 up, 0 down); PMID 33077484, 15178414, 28416760, 30649323
- TACC2: ExTRI2; PMID 22456197
- SLC2A12: ExTRI2 (3 up, 1 down); PMID 36594084, 29431615, 31806771
- CYBB: ExTRI2; PMID 33852977, 30811529
- ELOVL5: ExTRI2; PMID 33547161
- SLC2A1: ExTRI2, NTNU Curated (2 up, 0 down); PMID 17426252, 32428663, 24035332
- SEMA3C: ExTRI2; PMID 28038451, 30534631
- FGF2: ExTRI2 (2 up, 0 down); PMID 16423876, 12430142
- AGR2: ExTRI2; PMID 20945500
- SLC7A11: ExTRI2; PMID 35398053
- VCAM1: ExTRI2, GEREDB (8 up, 0 down); PMID 12020745, 25961193, 14684616
- PIP: ExTRI2, TRRUST (6 up, 0 down); PMID 21809344, 10402478, 22817771, 25070172, 9629171, 28915724, 37759471, 25472539 and 4 more
- PTEN: ExTRI2, TRRUST, NTNU Curated (6 up, 3 down); PMID 23418309, 20729295, 21532617, 22021428, 24356815, 33771918, 17896924
- MST1R: ExTRI2; PMID 26872377
- EEF2K: ExTRI2; PMID 32169859
- BMI1: ExTRI2; PMID 35512605
- CLDN8: ExTRI2; PMID 28474805
- BMP5: ExTRI2; PMID 26318424
- TMPRSS15: ExTRI2; PMID 26318424
- GPX4 (glutathione peroxidase 4): ExTRI2; PMID 36744249
- DCAF6: TFactS; PMID 17984071
- TBXA2R: GEREDB; PMID 15820970, 15769993
- ACTA1: ExTRI2, TRRUST; PMID 15623502, 36951580
- MUC1: ExTRI2, TRRUST, DoRothEA_A (4 up, 5 down); PMID 21308711, 11922395, 27990353, 37160910, 15956332, 12239101, 12554750
- GNRH2: ExTRI2, GEREDB (2 up, 0 down); PMID 17914092
- TUBB3: ExTRI2, GEREDB (2 up, 0 down); PMID 12775765, 21734264, 22438565
- PTPN1: ExTRI2, TRRUST (2 up, 1 down); PMID 22282656, 23139353, 24958858
- SREBF1: ExTRI2, TFactS (3 up, 0 down); PMID 16541421, 6552492, 6550965, 29784665, 34382934
- SRD5A1: ExTRI2 (2 up, 0 down); PMID 28324044, 37648004
- FOXP1: ExTRI2 (2 up, 0 down); PMID 25329375, 18640093, 28204507
- KLF5: ExTRI2, TRRUST, DoRothEA_A; PMID 19460858, 20610535
- XRCC4: ExTRI2 (2 up, 0 down); PMID 37955230
- CAMKK2: ExTRI2 (3 up, 0 down); PMID 35474107, 23332598, 29967592, 23724116, 22654108
- IFI16: ExTRI2, TRRUST (2 up, 0 down); PMID 16494870
- GLS: ExTRI2; PMID 33753479
- TNFRSF10B: ExTRI2 (2 up, 0 down); PMID 30423122, 6550975
- AGER: ExTRI2; PMID 7209029
- NCOA4: ExTRI2 (2 up, 1 down); PMID 10347167, 11255259, 16110473
- FHL2: ExTRI2, NTNU Curated; PMID 17975004, 32028069, 21789208
- CLEC10A: ExTRI2; PMID 22733359, 26384005
- TFF1: ExTRI2; PMID 15772083
- ARG2: ExTRI2, TRRUST, SIGNOR (4 up, 0 down); PMID 20711410
- GLP1R: ExTRI2 (2 up, 0 down); PMID 34349660, 31669915
- AKR1B10: ExTRI2; PMID 9324042, 8119928, 12697720
- IHH: ExTRI2; PMID 26598695
- CCND1 (cyclin D1): ExTRI2, NTNU Curated (13 up, 12 down); PMID 18692155, 20421209, 22654108, 31684907, 18218096, 15982869, 16921507, 21257919 and 13 more
- EGLN2 (egl-9 family hypoxia inducible factor 2): ExTRI2; PMID 28089830
- PGR: ExTRI2 (5 up, 4 down); PMID 28915724, 28891417, 3498229, 19638585, 29249975, 26984887, 16166329, 15277682 and 2 more
- RHOB: ExTRI2, NTNU Curated; PMID 23209612, 14576147
- SRF: ExTRI2 (2 up, 0 down); PMID 10554635, 26250344
- CDK1: ExTRI2; PMID 35386201, 16921507, 23130941, 28415597
- ERG: ExTRI2 (8 up, 0 down); PMID 19584279, 21680704, 17259299, 25263440, 35267426, 30954471, 30042415, 24759320 and 6 more
- RAC1: ExTRI2 (4 up, 0 down); PMID 34004215, 25182765
- KISS1R: TRRUST; PMID 18331266
- PTK2B: ExTRI2; PMID 28416760, 16044418
- CD24: ExTRI2 (3 up, 0 down); PMID 27158349, 23012401, 27312530
- STK11: ExTRI2; PMID 34360667
- PROM1: ExTRI2; PMID 23962788
- FGF10 (fibroblast growth factor 10): ExTRI2 (2 up, 0 down); PMID 15843416, 23925662
- NOS1 (nitric oxide synthase 1): ExTRI2; PMID 12389206, 29110178, 18582470
- ANG: ExTRI2; PMID 17270024
- APOD: ExTRI2 (2 up, 0 down); PMID 23936587, 27583472, 19330472
- CBR1: ExTRI2; PMID 14749354
- SREBF2: ExTRI2, TFactS (2 up, 0 down); PMID 16541421, 27137100, 23320115
- PVALB: ExTRI2; PMID 19726620
- DBI: TFactS, DoRothEA_A (2 up, 0 down); PMID 8634149, 20610535
- FGFR2: ExTRI2; PMID 26318424
- FGF8: ExTRI2 (4 up, 0 down); PMID 12140757, 27200347, 23130941
- FST: ExTRI2; PMID 18948405
- GATA1: ExTRI2; PMID 23634227
- NKX3-1: ExTRI2, TRRUST, SIGNOR, NTNU Curated, DoRothEA_A (21 up, 1 down); PMID 16697957, 17303007, 11238180, 17202838, 21730289, 33195208, 24648349, 23790802 and 24 more
- SCAP: ExTRI2, TFactS, DoRothEA_A (5 up, 0 down); PMID 15133039, 27365208, 27137100, 27671201
- CDKN1B: ExTRI2 (2 up, 1 down); PMID 23853093, 26397136, 37152943, 22087262, 22856547
- EPPIN: ExTRI2 (2 up, 0 down); PMID 21427128, 22332118, 19392831, 23160479, 19587329
- PCNA: ExTRI2 (3 up, 0 down); PMID 8603399, 23356978, 11523220, 20347977
- HSD17B1: ExTRI2; PMID 8380373
- MMP13: ExTRI2, DoRothEA_A (4 up, 0 down); PMID 26517808, 28816390, 26305549, 28644440
- HPGD: ExTRI2 (2 up, 0 down); PMID 28338058, 33370269
- JAK2: ExTRI2; PMID 31548294
- RAB3B (RAB3B, member RAS oncogene family): ExTRI2; PMID 22083957
- C4A: ExTRI2, TFactS (2 up, 0 down); PMID 10521447, 11997177, 12697692
- FCGR3A (Fc gamma receptor IIIa): ExTRI2; PMID 34932854
- STEAP4: ExTRI2; PMID 15897894, 22155408
- CLDN11 (claudin 11): ExTRI2; PMID 22669085
- SULT1A1: NTNU Curated (2 up, 0 down); PMID 14570770
- ESR2: ExTRI2, GEREDB (4 up, 5 down); PMID 11371645, 24552459, 32327976, 11595814, 33771918, 31891807, 30805773, 22430461 and 1 more
- JUN: ExTRI2, TRRUST, TFactS, GEREDB, DoRothEA_A (3 up, 0 down); PMID 20148354, 14614224, 20610535, 10643885
- MAP2K1: ExTRI2; PMID 28416760
- HSPA1B: ExTRI2; PMID 20043082, 22804628
- OCIAD2: ExTRI2; PMID 24949437
- TSPY1 (testis specific protein Y-linked 1): ExTRI2 (3 up, 0 down); PMID 33185915, 29974883
- INS: ExTRI2 (2 up, 0 down); PMID 27133133, 30601759, 28343791
- YWHAZ: ExTRI2; PMID 22904106, 34697370
- IFI27: ExTRI2 (2 up, 0 down); PMID 33116584, 22856547
- MIR135A2: ExTRI2; PMID 25065599
- RNF41: ExTRI2 (2 up, 1 down); PMID 25759396, 20587519
- GJA4: ExTRI2; PMID 27876080
- CRYM: ExTRI2 (2 up, 0 down); PMID 19353593
- HSD3B1: ExTRI2, GEREDB; PMID 20534728, 29850791, 23831357, 30181386
- SOCS3: ExTRI2, GEREDB (3 up, 0 down); PMID 18703637, 27053681, 30956636
- IGKV3D-25: ExTRI2; PMID 10965888
- LATS2: ExTRI2; PMID 15131260
- PMAIP1: NTNU Curated, DoRothEA_A; PMID 16479009, 17721441, 20610535
- PYCR1: ExTRI2, TFactS (2 up, 0 down); PMID 17553165, 28078560
- STEAP2: ExTRI2; PMID 27497761, 12095985
- KISS1: ExTRI2, TRRUST; PMID 18331266, 15831567, 21914775, 23880317, 19770291
- BIRC5: ExTRI2; PMID 27450452, 20347977
- NR0B1: ExTRI2, NTNU Curated (2 up, 2 down); PMID 12081648, 23846226, 25603045
- GLI2 (GLI family zinc finger 2): ExTRI2 (3 up, 0 down); PMID 33157157, 25132524
- CXCL8: ExTRI2 (4 up, 4 down); PMID 31604846, 29808619, 17617741, 35054486, 22040886
- MIR125B2: ExTRI2; PMID 25728837
- QKI: ExTRI2; PMID 29658587
- FOXG1: ExTRI2; PMID 17482455
- SSC4D: ExTRI2; PMID 26318424
- KIF23 (kinesin family member 23): ExTRI2; PMID 37010644
- TLR4 (toll like receptor 4): ExTRI2; PMID 31956356
- AZGP1: ExTRI2; PMID 19684615, 34736512
- CYP24A1: ExTRI2; PMID 15538745
- IGF1: ExTRI2, HTRI (10 up, 0 down); PMID 17363459, 22135068, 20945497, 32256674, 28416760, 23925662, 22073224, 21839661 and 7 more
- SPDEF: ExTRI2, DoRothEA_A (2 up, 0 down); PMID 30217192, 29969155, 28811384
- CDK4: ExTRI2; PMID 37555303
- RAN: ExTRI2; PMID 27073450
- FKBP5: ExTRI2, TFactS, NTNU Curated, DoRothEA_A (10 up, 0 down); PMID 19433513, 11867260, 16210365, 15821585, 20610535, 28338058, 21809344, 25220373 and 18 more
- IL5: ExTRI2; PMID 30305328
- IL6: ExTRI2 (9 up, 2 down); PMID 32387336, 27801498, 21712449, 8824277, 27330033, 17617741, 37061126, 14532843 and 3 more
- ABCB1: ExTRI2 (5 up, 0 down); PMID 30317630, 26318424, 35639349, 20053773
- CCNG1: ExTRI2; PMID 23033951
- YAP1: ExTRI2 (2 up, 0 down); PMID 37385752
- DBN1: ExTRI2; PMID 37305050
- PRNCR1: ExTRI2; PMID 26206497
- BDNF: ExTRI2; PMID 28776866, 31480771, 26566264
- HES1: ExTRI2, DoRothEA_A; PMID 24512546
- MSMB: ExTRI2; PMID 25454221, 24005834
- ELL2: ExTRI2; PMID 25451715
- STAT5A: ExTRI2; PMID 18172316
- KL: ExTRI2 (6 up, 0 down); PMID 25163025, 36641458
- USP10 (ubiquitin specific peptidase 10): ExTRI2; PMID 29378906
- GJA1: ExTRI2; PMID 28176351, 17959141
- SGK3: ExTRI2 (3 up, 0 down); PMID 24739041, 31289138
- IGF1R (insulin like growth factor 1 receptor): ExTRI2, TRRUST, DoRothEA_A (16 up, 2 down); PMID 15033751, 17202144, 20610535, 20417685, 15753383, 20338164, 34061013, 19223505 and 6 more
- SST: ExTRI2 (2 up, 0 down); PMID 1381827, 9492079, 7953742, 1976220
- CREB3L4 (cAMP responsive element binding protein 3 like 4): ExTRI2 (3 up, 0 down); PMID 28338058, 28416760, 27853318
- UPF1: ExTRI2; PMID 10554635
- LCN8 (lipocalin 8): NTNU Curated (2 up, 0 down); PMID 16740652
- ELF5: ExTRI2 (2 up, 0 down); PMID 28287091
- PCA3: ExTRI2 (2 up, 0 down); PMID 37643783, 35691152, 14518029
- OPRM1: ExTRI2 (2 up, 0 down); PMID 27320211
- RAB27B: ExTRI2 (2 up, 0 down); PMID 32737155
- CRTC2: ExTRI2; PMID 22139837
- NSUN2: ExTRI2; PMID 36169095
- PTTG1: ExTRI2; PMID 27756608
- DDC: ExTRI2, DoRothEA_A; PMID 17721441, 20610535, 17581945
- AREG: ExTRI2, NTNU Curated (2 up, 0 down); PMID 23415714, 25713333
- RACK1: ExTRI2 (4 up, 0 down); PMID 27239218, 34621174, 32328699, 28412309, 36113621
- EAF2 (ELL associated factor 2): ExTRI2; PMID 25451715
- KANK1: ExTRI2; PMID 38172534
- EIF2AK3: ExTRI2; PMID 28644440
- DHX9: ExTRI2 (2 up, 0 down); PMID 33783995, 35590370
- MAFB: ExTRI2; PMID 25362053
- HIGD1A (HIG1 hypoxia inducible domain family member 1A): TFactS; PMID 11867260
- CLTC: ExTRI2; PMID 17052974
- MYSM1: ExTRI2; PMID 17707232
- SRC: ExTRI2 (4 up, 2 down); PMID 27028864, 26573802, 25301365, 21302296, 25730905
- CCNA2: ExTRI2 (4 up, 1 down); PMID 21257919, 27426262, 25271736, 4199740, 30521479
- PPP2R2C: ExTRI2; PMID 33585078
- MAPK1: ExTRI2 (6 up, 1 down); PMID 35982617, 28416760, 21220406, 27754784, 30521479, 28356400, 18599551
- PPP1CB: ExTRI2; PMID 35841980
- INSL3: ExTRI2 (2 up, 0 down); PMID 18499751
- CDH1: ExTRI2, TRRUST (4 up, 8 down); PMID 18794357, 32365531, 23759306, 27312068, 24329492, 24122992, 33441906, 32676386
- MAPK8IP2: ExTRI2 (2 up, 0 down); PMID 35975362
- HMOX1: ExTRI2, TRRUST (2 up, 0 down); PMID 11965035, 26467701
- CHGA: ExTRI2; PMID 17581945
- NOS3: ExTRI2 (7 up, 0 down); PMID 20194727, 20416296, 23723256, 17196933, 31985022, 22771325
- RHOXF1: ExTRI2 (9 up, 0 down); PMID 21427128, 21312389, 20650881, 22332118, 26132308, 19392831, 15660130, 26258622 and 6 more
- ERBB3: ExTRI2, TRRUST, DoRothEA_A (5 up, 1 down); PMID 21741601, 20587519, 37380074
- KLKB1: ExTRI2, GEREDB (2 up, 0 down); PMID 19597533, 16467259, 25756511, 30641225, 12114445
- PIK3CB: ExTRI2; PMID 23365759
- MBOAT2: ExTRI2; PMID 37267948
- LINC01503 (long independently transcribed non-coding RNA 1503): ExTRI2 (3 up, 0 down); PMID 32661324
- ZEB1: ExTRI2 (5 up, 0 down); PMID 32153739, 25160502, 22190929, 19921427, 37643783, 28583190
- NWD1: GOA
- HSPA5: ExTRI2, GEREDB (8 up, 1 down); PMID 21125667, 21364676, 24583399, 36322628, 23476140, 23618905
- PTTG1IP: ExTRI2; PMID 30569723
- WNT7B: ExTRI2, TRRUST (2 up, 0 down); PMID 21741601, 23386686, 37373067
- RXFP2 (relaxin family peptide receptor 2): ExTRI2, GEREDB (2 up, 0 down); PMID 20154177
- POU5F1: ExTRI2; PMID 24186138
- KLK2: ExTRI2, TRRUST, TFactS, GEREDB, DoRothEA_A (8 up, 0 down); PMID 11532861, 16751804, 20688158, 9241247, 1370633, 7686046, 28338058, 22597536 and 25 more
- EPHA3: ExTRI2 (4 up, 0 down); PMID 29917167
- ALPL: ExTRI2; PMID 18838539
- RAB6A: ExTRI2; PMID 22083957
- CCL4 (C-C motif chemokine ligand 4): ExTRI2; PMID 23878190
